Compound: Medroxyprogesterone
KEGG compound C07119
Also called: 6alpha-Methyl-17alpha-hydroxyprogesterone; 17-Hydroxy-6alpha-methylpregn-4-ene-3,20-dione

[Properties]
* Formula: C22H32O3
* Exact mass: 344.2351
* Mol weight: 344.49

[Classification]
* Lipids > ST  Sterol lipids > ST02 Steroids > ST0203 C21 steroids (gluco/mineralocorticoids, progestogins) and derivatives

[Comment]
* Same as: D08166

[Cross-references]
* CAS: 520-85-4
* PubChem: 9330
* ChEBI: 6715
* LIPIDMAPS: LMST02030176
* NIKKAJI: J6.606K
